Pathway figure: Comprehensively dissecting the hub regulation of PkaC on high‐productivity and pellet macromorphology in citric acid producing Aspergillus niger
Paper: Comprehensively dissecting the hub regulation of PkaC on high‐productivity and pellet macromorphology in citric acid producing Aspergillus niger . Xiaomei Zheng, et al. Microb Biotechnol. 2022 Jun;15(6):1867-1882. PMC9151341, F4

Caption: Gene expression profiling of the enzymes and intracellular metabolite profiling of intermediates involved in central metabolic pathway in pkaC conditional expression mutants. Four samples of intracellular metabolite profiling were taken and analysed: progenitor control D353 (II), XMD5.1 without Dox (I), under 20 μg ml−1 Dox (III) and under 50 μg ml−1 Dox (IV). The peak intensity of each metabolite was first normalized against the total peak intensity within a sample. The relative level of each metabolite in a sample was calculated by dividing its normalized peak intensity by that of XMD5.1 without Dox (I). All metabolites’ intensities were determined by triplicate technical measurements. The green blocks represented the intracellular level of this metabolite under different conditions which was lower than the ones without the addition of Dox. The gene expression level of each gene was calculated as Reads Per Kilobase Million (RPKM). The genes labelled in green were down‐regulated the addition of Dox, while the genes labelled in red had a similar gene expression pattern to the pkaC gene. The genes labelled in black showed no significant change.
